Causal activity model. Organism: Homo sapiens.

1. receptor ligand activity, enabled by EFNA5 [PMID 7748564]
   input: EPHA5 [PMID 7748564]
   occurs in: plasma membrane (part of astrocyte of the cerebral cortex) [PMID 7748564]
   part of: ephrin receptor signaling pathway (part of axonal fasciculation) [PMID 7748564]
   directly positively regulates (+) step 2 (EPHA5 ephrin receptor activity) [PMID 7748564]
2. ephrin receptor activity, enabled by EPHA5 [PMID 7748564]
   occurs in: plasma membrane (part of neuron projection) [PMID 10375373]
   part of: ephrin receptor signaling pathway (part of axonal fasciculation) [PMID 7748564]

Gene products: EFNA5, EPHA5

Model: EPHA5 activation by EFNA5 in axon fasciculation (Human)